Intestinal stem cell within gut homeostasis: Focusing on its interplay with gut microbiota and the regulating pathways
The role of intestinal stem cell within gut homeostasis: Focusing on its interplay with gut microbiota and the regulating pathways. Haoming Luo, et al. Int J Biol Sci. 2022;18(13):5185-5206. PMC9379405, F7

The BMP signaling pathway in ISC regulation. BMP signaling contains a complex formation of different type 1 and type 2 receptors for serine/threonine kinase activity. Noggin and Gremlin are extracellular inhibitors of BMP. After ligand binding to the receptor and entry into the cell, firstly, the downstream molecules of BMP signaling, SMAD1/5/8, are phosphorylated by ALK2/3/6 and ALK1, and then BMP signaling is highly activated by the phosphorylated SMAD1/5/8. Of these, SMAD6/7, particularly SMAD6, is involved in inhibiting phosphorylation and signaling, which inhibits ALK3/6-mediated signaling. Finally, phosphorylated SMAD1/5/8 aggregates with Smad4 and continues to signal, accumulating in the nucleus and regulating target gene transcription.

Automatic matches of the figure's words to Homo sapiens gene names (unchecked): SMAD6, SMAD7, SMAD4, SMAD5, SMAD1
